One subsystem of iCstr1197FB23 (BioModels MODEL2304270003), a genome-scale metabolic model of Corynebacterium striatum: 468 reactions and 400 genes (part 2 of 3).

reaction | equation | compartment | EC | gene rule | PMID
4 acetamidobutyrate deacetylase | 4 Acetamidobutanoate + H2O -> 4-Aminobutanoate + Acetate | default | 3.5.1.63 | - | -
4-Aminobutyraldehyde:NAD+ oxidoreductase | 4-Aminobutanal + H2O + Nicotinamide adenine dinucleotide phosphate <-> 4-Aminobutanoate + 2 H+ + Nicotinamide adenine dinucleotide phosphate - reduced | default | 1.2.1.3 | I6J27_03500 or I6J27_04585 | -
Serine O-acetyltransferase | Acetyl-CoA + L-Serine <-> O-Acetyl-L-serine + Coenzyme A | default | 2.3.1.30 | I6J27_05395 | -
Cysteine synthase | O-Acetyl-L-serine + Hydrogen sulfide -> Acetate + L-Cysteine | default | 2.5.1.47, 2.5.1.65 | I6J27_05400 | -
O-succinylhomoserine lyase (L-cysteine) | L-Cysteine + O-Succinyl-L-homoserine -> L-Cystathionine + H+ + Succinate | default | 2.5.1.48 | I6J27_05835 | -
Cystathionine b-lyase | L-Cystathionine + H2O -> L-Homocysteine + Ammonium + Pyruvate | default | 4.4.1.8 | I6J27_06505 | -
Pyruvate formate lyase | Coenzyme A + Pyruvate -> Acetyl-CoA + Formate | default | 2.3.1.54 | I6J27_05630 or I6J27_05640 or (I6J27_05630 and I6J27_05640) | -
Formate dehydrogenase | Formate + Nicotinamide adenine dinucleotide -> CO2 + Nicotinamide adenine dinucleotide - reduced | default | 1.2.1.2 | I6J27_00280 or (I6J27_11220 and I6J27_11225) | -
Succinyl-CoA synthetase (ADP-forming) | ATP + Coenzyme A + Succinate <-> ADP + Phosphate + Succinyl-CoA | default | 6.2.1.5 | I6J27_05325 or (I6J27_03195 and I6J27_03200) | -
Homoserine O-succinyltransferase | L-Homoserine + Succinyl-CoA -> Coenzyme A + O-Succinyl-L-homoserine | default | 2.3.1.46 | - | -
O succinylhomoserine lyase  elimination   reversible | H2O + O-Succinyl-L-homoserine -> 2-Oxobutanoate + H+ + Ammonium + Succinate | default | 2.5.1.48, 4.2.99.9 | I6J27_05835 | -
2-Oxobutanoate formate lyase | 2-Oxobutanoate + Coenzyme A -> Formate + Propanoyl-CoA | default | 2.3.1.54 | I6J27_05630 or (I6J27_05630 and I6J27_05640) | -
Propanoyl-CoA:NADP+ 2-oxidoreductase | Nicotinamide adenine dinucleotide phosphate + Propanoyl-CoA <-> H+ + Nicotinamide adenine dinucleotide phosphate - reduced + Propenoyl-CoA | default | 1.3.1.-, 1.3.1.84 | I6J27_03760 | -
Propionyl-CoA carboxylase | ATP + Bicarbonate + Propanoyl-CoA -> ADP + H+ + (S)-Methylmalonyl-CoA + Phosphate | default | 6.4.1.3 | I6J27_13245 and I6J27_13290 | -
Methylmalonyl-CoA decarboxylase | H+ + (S)-Methylmalonyl-CoA -> CO2 + Propanoyl-CoA | default | 4.1.1.41, 4.1.1.9 | I6J27_04275 | -
Phosphate acetyltransferase | Phosphate + Propanoyl-CoA -> Coenzyme A + Propanoyl phosphate | default | 2.3.1.222, 2.3.1.8 | I6J27_04715 | -
Succinyl-coA reductase (NADPH) | H+ + Nicotinamide adenine dinucleotide phosphate - reduced + Succinyl-CoA <-> Coenzyme A + Nicotinamide adenine dinucleotide phosphate + Succinic semialdehyde | default | 1.2.1.76 | I6J27_03485 | -
Succinate-semialdehyde dehydrogenase (NAD) | H2O + Nicotinamide adenine dinucleotide + Succinic semialdehyde -> 2 H+ + Nicotinamide adenine dinucleotide - reduced + Succinate | default | 1.2.1.16, 1.2.1.24 | I6J27_11285 or I6J27_12765 or I6J27_12775 or I6J27_03485 | -
Succinate-semialdehyde dehydrogenase (NADP) | H2O + Nicotinamide adenine dinucleotide phosphate + Succinic semialdehyde -> 2 H+ + Nicotinamide adenine dinucleotide phosphate - reduced + Succinate | default | 1.2.1.16, 1.2.1.79 | I6J27_11285 or I6J27_12765 or I6J27_12775 or I6J27_03485 | -
Tetrahydrodipicolinate succinylase | H2O + Succinyl-CoA + 2,3,4,5-Tetrahydrodipicolinate -> Coenzyme A + N-Succinyl-2-L-amino-6-oxoheptanedioate | default | 2.3.1.117 | I6J27_11090 | -
Phosphoserine phosphatase (L-serine) | H2O + O-Phospho-L-serine -> Phosphate + L-Serine | default | 3.1.3.3 | I6J27_09710 or (I6J27_00960 and I6J27_03060 and I6J27_05545) | -
L-serine deaminase | L-Serine -> Ammonium + Pyruvate | default | 4.3.1.15, 4.3.1.17, 4.3.1.19 | I6J27_08380 or I6J27_08845 | -
Tryptophan synthase (indole) | Indole + L-Serine -> H2O + L-Tryptophan | default | 4.2.1.122, 4.2.1.20 | I6J27_03415 or (I6J27_03410 and I6J27_03415) | -
Histidinol-phosphatase | H2O + L-Histidinol phosphate -> L-Histidinol + Phosphate | default | 3.1.3.15 | I6J27_07570 or I6J27_12370 | -
Prephenate dehydratase | H+ + Prephenate -> CO2 + H2O + Phenylpyruvate | default | 4.2.1.51, 4.2.1.91 | I6J27_04090 | -
Isochorismate synthase | Chorismate <-> Isochorismate | default | 5.4.4.2 | I6J27_10245 | -
Dihydroxyacetone phosphotransferase | Dihydroxyacetone + Phosphoenolpyruvate -> Dihydroxyacetone phosphate + Pyruvate | default | 2.7.1.121 | (I6J27_08540 and I6J27_08545) or (I6J27_08280 and I6J27_08295 and I6J27_08550) or (I6J27_08540 and I6J27_08550 and I6J27_08545) | -
Quinolinate synthase | Dihydroxyacetone phosphate + Iminoaspartate -> 2 H2O + Phosphate + Quinolinate + H+ | default | 2.5.1.72 | I6J27_12065 | -
Nicotinate-nucleotide diphosphorylase (carboxylating) | 2 H+ + 5-Phospho-alpha-D-ribose 1-diphosphate + Quinolinate -> CO2 + Nicotinate D-ribonucleotide + Diphosphate | default | 2.4.2.19 | I6J27_12055 | -
Nicotinate-nucleotide adenylyltransferase | ATP + H+ + Nicotinate D-ribonucleotide <-> Deamino-NAD+ + Diphosphate | default | 2.7.7.1, 2.7.7.18 | I6J27_06355 | -
Deamino-NAD+ nucleotidohydrolase | Deamino-NAD+ + H2O -> AMP + 2 H+ + Nicotinate D-ribonucleotide | default | 3.6.1.22, 3.6.1.9 | I6J27_12475 | -
5'-nucleotidase | H2O + Nicotinate D-ribonucleotide -> Nicotinate D-ribonucleoside + Phosphate | default | 3.1.3.-, 3.1.3.5 | - | -
NAD synthase (nh3) | ATP + Deamino-NAD+ + Ammonium -> AMP + H+ + Nicotinamide adenine dinucleotide + Diphosphate | default | 6.3.1.5, 6.3.5.1 | I6J27_05500 | -
Triose-phosphate isomerase | Dihydroxyacetone phosphate <-> Glyceraldehyde 3-phosphate | default | 5.3.1.1 | I6J27_09850 | -
Glyceraldehyde-3-phosphate dehydrogenase | Glyceraldehyde 3-phosphate + Nicotinamide adenine dinucleotide + Phosphate <-> 3-Phospho-D-glyceroyl phosphate + H+ + Nicotinamide adenine dinucleotide - reduced | default | 1.2.1.12, 1.2.1.59 | I6J27_09860 or I6J27_11630 | -
Phosphoglycerate kinase | 3-Phospho-D-glycerate + ATP <-> 3-Phospho-D-glyceroyl phosphate + ADP | default | 2.7.2.3 | I6J27_09855 | -
Transaldolase | Glyceraldehyde 3-phosphate + Sedoheptulose 7-phosphate <-> D-Erythrose 4-phosphate + D-Fructose 6-phosphate | default | 2.2.1.2 | I6J27_09825 | -
Transketolase | D-Erythrose 4-phosphate + D-Xylulose 5-phosphate <-> D-Fructose 6-phosphate + Glyceraldehyde 3-phosphate | default | 2.2.1.1 | I6J27_09820 | -
Mannose-6-phosphate isomerase | D-Mannose 6-phosphate <-> D-Fructose 6-phosphate | default | 5.3.1.8 | I6J27_12640 | -
Enolase | D-Glycerate 2-phosphate <-> H2O + Phosphoenolpyruvate | default | 4.2.1.11 | I6J27_11505 | -
Phosphoenolpyruvate carboxylase | CO2 + H2O + Phosphoenolpyruvate -> H+ + Oxaloacetate + Phosphate | default | 4.1.1.31 | I6J27_13510 | -
Pyruvate kinase | ADP + H+ + Phosphoenolpyruvate -> ATP + Pyruvate | default | 2.7.1.40 | I6J27_07625 | -
UDP-N-acetylglucosamine 1-carboxyvinyltransferase | Phosphoenolpyruvate + UDP-N-acetyl-D-glucosamine -> Phosphate + UDP-N-acetyl-3-O-(1-carboxyvinyl)-D-glucosamine | default | 2.5.1.7 | I6J27_05410 | -
UDP-N-acetylenolpyruvoylglucosamine reductase | H+ + Nicotinamide adenine dinucleotide phosphate - reduced + UDP-N-acetyl-3-O-(1-carboxyvinyl)-D-glucosamine -> Nicotinamide adenine dinucleotide phosphate + UDP-N-acetylmuramate | default | 1.3.1.98 | I6J27_10950 or I6J27_01190 | -
Lactoylglutathione lyase | Reduced glutathione + Methylglyoxal -> (R)-S-Lactoylglutathione | default | 4.4.1.5 | - | -
Hydroxyacylglutathione hydrolase | H2O + (R)-S-Lactoylglutathione -> Reduced glutathione + H+ + D-Lactate | default | 3.1.2.6 | I6J27_01885 | -
Glutathione oxidoreductase | Oxidized glutathione + H+ + Nicotinamide adenine dinucleotide phosphate - reduced <-> 2 Reduced glutathione + Nicotinamide adenine dinucleotide phosphate | default | 1.8.1.7 | I6J27_07950 | -
Glutathione peridoxase | 2 Reduced glutathione + Hydrogen peroxide -> Oxidized glutathione + 2 H2O | default | 1.11.1.9 | I6J27_08335 | -
Tryptophan synthase (indoleglycerol phosphate) | C'-(3-Indolyl)-glycerol 3-phosphate -> Glyceraldehyde 3-phosphate + Indole | default | 4.1.2.8, 4.2.1.20 | I6J27_03415 or (I6J27_03410 and I6J27_03415) | -
Asparagine synthase (glutamine-hydrolysing) | L-Aspartate + ATP + L-Glutamine + H2O -> AMP + L-Asparagine + L-Glutamate + H+ + Diphosphate | default | 6.3.5.4 | I6J27_07205 | -
L-asparaginase | L-Asparagine + H2O -> L-Aspartate + Ammonium | default | 3.5.1.1, 3.5.1.38, 3.5.5.4 | I6J27_07435 | -
Adenylosuccinate synthase | L-Aspartate + GTP + IMP -> N6-(1,2-Dicarboxyethyl)-AMP + GDP + 2 H+ + Phosphate | default | 6.3.4.4 | I6J27_04685 | -
Adenylsuccinate lyase | N6-(1,2-Dicarboxyethyl)-AMP <-> AMP + Fumarate | default | 4.3.2.2 | I6J27_05185 | -
Adenylosuccinate lyase | (S)-2-[5-Amino-1-(5-phospho-D-ribosyl)imidazole-4-carboxamido]succinate <-> 5-Amino-1-(5-Phospho-D-ribosyl)imidazole-4-carboxamide + Fumarate | default | 4.3.2.2 | I6J27_05185 | -
Fumarase | Fumarate + H2O <-> L-Malate | default | 4.2.1.2 | I6J27_11345 | -
Aspartate carbamoyltransferase | L-Aspartate + Carbamoyl phosphate -> N-Carbamoyl-L-aspartate + H+ + Phosphate | default | 2.1.3.2 | I6J27_09980 | -
Dihydroorotase | (S)-Dihydroorotate + H2O <-> N-Carbamoyl-L-aspartate + H+ | default | 3.5.2.3 | I6J27_09975 | -
Aspartate kinase | L-Aspartate + ATP <-> 4-Phospho-L-aspartate + ADP | default | 2.7.2.4 | I6J27_02055 | -
Aspartate-semialdehyde dehydrogenase | L-Aspartate 4-semialdehyde + Nicotinamide adenine dinucleotide phosphate + Phosphate <-> 4-Phospho-L-aspartate + H+ + Nicotinamide adenine dinucleotide phosphate - reduced | default | 1.2.1.11 | I6J27_02050 | -
L-aspartate oxidase | L-Aspartate + O2 -> Hydrogen peroxide + Iminoaspartate | default | 1.4.3.16 | I6J27_12060 | -
L-aspartase | L-Aspartate -> Fumarate + Ammonium | default | 4.3.1.1 | I6J27_09590 | -
Phosphoribosylaminoimidazolesuccinocarboxamide synthase | 5-amino-1-(5-phospho-D-ribosyl)imidazole-4-carboxylate + L-Aspartate + ATP -> (S)-2-[5-Amino-1-(5-phospho-D-ribosyl)imidazole-4-carboxamido]succinate + ADP + 2 H+ + Phosphate | default | 6.3.2.6 | I6J27_05190 | -
Carbamoyl-phosphate synthase (glutamine-hydrolysing) | 2 ATP + L-Glutamine + H2O + Bicarbonate -> 2 ADP + Carbamoyl phosphate + L-Glutamate + 2 H+ + Phosphate | default | 6.3.5.5 | I6J27_09965 and I6J27_09970 | -
CTP synthase (glutamine) | ATP + L-Glutamine + H2O + UTP -> ADP + CTP + L-Glutamate + 2 H+ + Phosphate | default | 6.3.4.2 | I6J27_07040 | -
Nucleoside-diphosphate kinase (ATP:CDP) | ATP + CDP <-> ADP + CTP | default | 2.7.4.6 | I6J27_06250 | -
Nucleoside-triphosphatase (CTP) | CTP + H2O -> CDP + H+ + Phosphate | default | 3.6.1.15, 3.6.1.5 | I6J27_12565 or I6J27_05600 | -
Cytidylate kinase (CMP) | ATP + CMP <-> ADP + CDP | default | 2.7.4.14, 2.7.4.25 | I6J27_09255 | -
Ribonucleoside-diphosphate reductase (CDP) | CDP + Reduced thioredoxin -> DCDP + H2O + Oxidized thioredoxin | default | 1.17.4.1 | I6J27_03315 or I6J27_03920 or I6J27_05520 or I6J27_06155 or (I6J27_05525 and I6J27_05535) or (I6J27_05525 and I6J27_06145) | -
Cytidylate kinase (dCMP) | ATP + DCMP <-> ADP + DCDP | default | 2.7.4.13, 2.7.4.14, 2.7.4.25 | I6J27_09255 | -
Nucleoside-diphosphate kinase (ATP:dCDP) | ATP + DCDP <-> ADP + DCTP | default | 2.7.4.6 | I6J27_06250 | -
DCTP deaminase | DCTP + H2O + H+ -> DUTP + Ammonium | default | 3.5.4.13 | I6J27_04460 | -
DUTP diphosphatase | DUTP + H2O -> DUMP + H+ + Diphosphate | default | 3.6.1.-, 3.6.1.23, 3.6.1.9 | I6J27_08610 or I6J27_11520 | -
5'-nucleotidase (dUMP) | DUMP + H2O -> Deoxyuridine + Phosphate | default | 3.1.3.5, 3.1.3.89 | I6J27_03130 | -
Thymidylate synthase | DUMP + 5,10-Methylenetetrahydrofolate -> 7,8-Dihydrofolate + DTMP | default | 2.1.1.45 | I6J27_12110 | -
DTMP kinase | ATP + DTMP <-> ADP + DTDP | default | 2.7.4.12, 2.7.4.13, 2.7.4.9 | I6J27_12615 | -
Nucleoside-diphosphate kinase (ATP:dTDP) | ATP + DTDP <-> ADP + DTTP | default | 2.7.4.6 | I6J27_06250 | -
Nucleoside triphosphate pyrophosphorylase (dttp) | DTTP + H2O -> DTMP + H+ + Diphosphate | default | 3.6.1.19, 3.6.1.9 | I6J27_11520 or I6J27_13260 | -
5'-nucleotidase (dTMP) | DTMP + H2O -> Phosphate + Thymidine | default | 3.1.3.35, 3.1.3.5, 3.1.3.89 | I6J27_03130 | -
Thymidylate synthase (FAD dependent) | DUMP + H+ + 5,10-Methylenetetrahydrofolate + Nicotinamide adenine dinucleotide phosphate - reduced -> DTMP + Nicotinamide adenine dinucleotide phosphate + 5,6,7,8-Tetrahydrofolate | default | 2.1.1.148 | I6J27_08120 | -
Nucleoside-diphosphate kinase (ATP:dUDP) | ATP + DUDP <-> ADP + DUTP | default | 2.7.4.6 | I6J27_06250 | -
Nucleoside triphosphate pyrophosphorylase (dctp) | DCTP + H2O -> DCMP + H+ + Diphosphate | default | 3.6.1.12, 3.6.1.65, 3.6.1.9 | I6J27_10070 or I6J27_11520 | -
Nucleoside triphosphate pyrophosphorylase (ctp) | CTP + H2O -> CMP + H+ + Diphosphate | default | 3.6.1.65, 3.6.1.8, 3.6.1.9 | I6J27_10070 or I6J27_11520 | -
Ribonucleoside triphosphate reductase  CTP | CTP + Reduced thioredoxin -> DCTP + H2O + Oxidized thioredoxin | default | 1.17.4.2 | I6J27_00475 or I6J27_05520 | -
Glutaminase | L-Glutamine + H2O -> L-Glutamate + Ammonium | default | 1.4.1.13, 1.4.7.1, 3.5.1.2, 3.5.1.38, 4.3.3.6, 6.3.4.2, 6.3.5.2, 6.3.5.4, 6.3.5.5 | I6J27_05725 | -
Glutamine phosphoribosyldiphosphate amidotransferase | L-Glutamine + H2O + 5-Phospho-alpha-D-ribose 1-diphosphate -> L-Glutamate + Diphosphate + 5-Phospho-beta-D-ribosylamine | default | 2.4.2.14 | I6J27_05250 | -
GMP synthase | ATP + L-Glutamine + H2O + Xanthosine 5'-phosphate -> AMP + L-Glutamate + GMP + 2 H+ + Diphosphate | default | 6.3.5.2 | I6J27_13750 or I6J27_02820 | -
Guanylate kinase (GMP:ATP) | ATP + GMP <-> ADP + GDP | default | 2.7.4.8 | I6J27_09950 | -
5'-nucleotidase (GMP) | GMP + H2O -> Guanosine + Phosphate | default | 3.1.3.5 | I6J27_06895 | -
Ribosylpyrimidine nucleosidase | Guanosine + H2O -> Guanine + D-Ribose | default | 3.2.2.1, 3.2.2.8 | I6J27_09735 | -
Guanine deaminase | Guanine + H2O + H+ -> Ammonium + Xanthine | default | 3.5.4.3 | - | -
Xanthine phosphoribosyltransferase | 5-Phospho-alpha-D-ribose 1-diphosphate + Xanthine -> Diphosphate + Xanthosine 5'-phosphate | default | 2.4.2.22, 2.4.2.8 | I6J27_02685 or I6J27_04925 | -
GMP synthase | ATP + Ammonium + Xanthosine 5'-phosphate -> AMP + GMP + 2 H+ + Diphosphate | default | 6.3.5.2 | I6J27_02820 | -
Guanine phosphoribosyltransferase | Guanine + 5-Phospho-alpha-D-ribose 1-diphosphate -> GMP + Diphosphate | default | 2.4.2.22, 2.4.2.7, 2.4.2.8 | I6J27_02685 or I6J27_04925 | -
Imidazole-glycerol-3-phosphate synthase | L-Glutamine + 5-[(5-phospho-1-deoxyribulos-1-ylamino)methylideneamino]-1-(5-phosphoribosyl)imidazole-4-carboxamide -> 5-Amino-1-(5-Phospho-D-ribosyl)imidazole-4-carboxamide + D-erythro-1-(Imidazol-4-yl)glycerol 3-phosphate + L-Glutamate + H+ | default | 2.4.2.-, 4.1.3.- | I6J27_07585 and I6J27_07600 | -
Imidazoleglycerol-phosphate dehydratase | D-erythro-1-(Imidazol-4-yl)glycerol 3-phosphate -> H2O + 3-(Imidazol-4-yl)-2-oxopropyl phosphate | default | 4.2.1.19 | I6J27_07570 | -
5 10 methylenetetrahydrofolatereductase  NADPH | H+ + 5,10-Methylenetetrahydrofolate + Nicotinamide adenine dinucleotide phosphate - reduced -> 5-Methyltetrahydrofolate + Nicotinamide adenine dinucleotide phosphate | default | 1.5.1.20 | I6J27_03140 | -
Glutarate-semialdehyde:NAD+ oxidoreductase | H2O + Nicotinamide adenine dinucleotide + 5-Oxopentanoate <-> Glutarate + 2 H+ + Nicotinamide adenine dinucleotide - reduced | default | 1.2.1.20 | I6J27_12765 or I6J27_03485 | -
Glutaryl-CoA synthetase | ATP + Coenzyme A + Glutarate -> ADP + Glutaryl-CoA mitochondria + Phosphate | default | 6.2.1.6 | - | -
Pyrroline-5-carboxylate reductase | 1-Pyrroline-5-carboxylate + 2 H+ + Nicotinamide adenine dinucleotide phosphate - reduced -> Nicotinamide adenine dinucleotide phosphate + L-Proline | default | 1.5.1.2 | I6J27_00975 | -
Pyrroline-5-carboxylate reductase(nadh) | 1-Pyrroline-5-carboxylate + 2 H+ + Nicotinamide adenine dinucleotide - reduced -> Nicotinamide adenine dinucleotide + L-Proline | default | 1.5.1.2, 1.5.99.8 | I6J27_00975 | -
Ornithine Decarboxylase | H+ + L-Ornithine -> CO2 + Putrescine | default | 4.1.1.17 | I6J27_00620 | -
Urea carboxylase | ATP + Bicarbonate + Urea <-> ADP + Allophanate + H+ + Phosphate | default | 6.3.4.6 | - | -
Allophanate hydrolase | Allophanate + H2O + 3 H+ -> 2 CO2 + 2 Ammonium | default | 3.5.1.54 | I6J27_13045 | -
L-aminoadipate-semialdehyde dehydrogenase (NADH) | L 2 Aminoadipate 6 semialdehyde + H2O + Nicotinamide adenine dinucleotide -> L 2 Aminoadipate + 2 H+ + Nicotinamide adenine dinucleotide - reduced | default | 1.2.1.31 | I6J27_12855 | -
Aminobutyraldehyde dehydrogenase | 4-Aminobutanal + H2O + Nicotinamide adenine dinucleotide -> 4-Aminobutanoate + 2 H+ + Nicotinamide adenine dinucleotide - reduced | default | 1.2.1.-, 1.2.1.19, 1.2.1.3 | I6J27_03500 or I6J27_04585 | -
Acyl-CoA dehydrogenase (butanoyl-CoA) | Butanoyl-CoA + Flavin adenine dinucleotide oxidized -> Crotonoyl-CoA + Flavin adenine dinucleotide reduced + 2 H+ | default | 1.3.3.6, 1.3.8.1, 1.3.8.7, 1.3.99.-, 1.3.99.3 | - | -
Acetylornithine deacetylase | N2-Acetyl-L-ornithine + H2O -> Acetate + L-Ornithine | default | 3.5.1.14, 3.5.1.16 | I6J27_12320 or I6J27_13345 or I6J27_06440 | -
Adenylate kinase | AMP + ATP <-> 2 ADP | default | 2.7.4.3 | I6J27_00235 | -
Adenylate cyclase | ATP -> CAMP + Diphosphate | default | 4.6.1.1 | I6J27_01365 or I6J27_03055 or I6J27_04015 | -
3',5'-cyclic-nucleotide phosphodiesterase | CAMP + H2O -> AMP + H+ | default | 3.1.4.17, 3.1.4.53 | - | -
Aldehyde dehydrogenase (phenylacetaldehyde, NAD) | H2O + Nicotinamide adenine dinucleotide + Phenylacetaldehyde <-> 2 H+ + Nicotinamide adenine dinucleotide - reduced + Phenylacetic acid | default | 1.2.1.39, 1.2.1.5 | I6J27_04585 | -
Phenylacetate-CoA ligase | ATP + Coenzyme A + Phenylacetic acid -> AMP + Phenylacetyl-CoA + Diphosphate | default | 6.2.1.30 | I6J27_03745 | -
Alanyl aminopeptidase (cys-gly) | Cys Gly + H2O -> L-Cysteine + Glycine | default | 3.4.11.1, 3.4.11.2, 3.4.11.23, 3.4.13.-, 3.4.13.18 | I6J27_07165 or I6J27_08975 or I6J27_05935 or (I6J27_00230 and I6J27_01265) | -
Ap4A hydrolase | P1,P4-Bis(5'-adenosyl) tetraphosphate + H2O -> 2 ADP + 2 H+ | default | 3.6.1.41 | I6J27_08720 | -
L-allo-threonine dehydrogenase | L-Allo-threonine + Nicotinamide adenine dinucleotide phosphate <-> L-2-Amino-3-oxobutanoate + H+ + Nicotinamide adenine dinucleotide phosphate - reduced | default | 1.1.1.381 | I6J27_02600 | -
6-carboxyhexanoate-CoA ligase | ATP + Coenzyme A + Pimelate -> AMP + Pimeloyl-CoA + Diphosphate | default | 6.2.1.14 | I6J27_08420 | -
Choline dehydrogenase | Choline + Nicotinamide adenine dinucleotide -> Betaine aldehyde + H+ + Nicotinamide adenine dinucleotide - reduced | default | 1.1.1.1 | I6J27_02585 | -
Betaine-aldehyde dehydrogenase | Betaine aldehyde + H2O + Nicotinamide adenine dinucleotide -> Glycine betaine + 2 H+ + Nicotinamide adenine dinucleotide - reduced | default | 1.2.1.8 | I6J27_02595 | -
Betaine-aldehyde dehydrogenase | Betaine aldehyde + H2O + Nicotinamide adenine dinucleotide phosphate -> Glycine betaine + 2 H+ + Nicotinamide adenine dinucleotide phosphate - reduced | default | 1.2.1.8 | I6J27_02595 | -
Cyanide sulfurtransferase | Hydrogen cyanide + Thiosulfate -> 2 H+ + Sulfite + Thiocyanate | default | 2.8.1.1 | I6J27_13285 or I6J27_04640 or I6J27_04880 | -
Dihydroxy-acid dehydratase (2,3-dihydroxy-3-methylbutanoate) | (R)-2,3-Dihydroxy-3-methylbutanoate -> 3-Methyl-2-oxobutanoate + H2O | default | 4.2.1.9 | I6J27_10385 | -
Dihydroxy-acid dehydratase (2,3-dihydroxy-3-methylpentanoate) | (R)-2,3-Dihydroxy-3-methylpentanoate -> (S)-3-Methyl-2-oxopentanoate + H2O | default | 4.2.1.9 | I6J27_10385 | -
Dihydroxyacetone kinase | ATP + Dihydroxyacetone -> ADP + Dihydroxyacetone phosphate + H+ | default | 2.7.1.29 | I6J27_06845 | -
3 4 dihydroxyphenylacetate 2 3 dioxygenase | 3-4-Dihydroxyphenylacetate + O2 -> 2-Hydroxy-5-carboxymethylmuconate-Semialdehyde + H+ | default | 1.13.11.15 | - | -
4 carboxy 2 hydroxymuconate 6 semialdehyde dehydrogenase | 2-Hydroxy-5-carboxymethylmuconate-Semialdehyde + H2O + Nicotinamide adenine dinucleotide -> 5-Carboxymethyl-2-hydroxymuconate + 2 H+ + Nicotinamide adenine dinucleotide - reduced | default | 1.1.1.312, 1.2.1.60 | I6J27_03465 | -
5 carboxymethyl 2 hydroxymuconate delta isomerase | 5-Carboxymethyl-2-hydroxymuconate -> 5-Carboxy-2-oxohept-3-enedioate | default | 5.3.3.10 | - | -
Dihydroneopterin triphosphate pyrophosphatase | 2-Amino-4-hydroxy-6-(erythro-1,2,3-trihydroxypropyl)dihydropteridine triphosphate + H2O -> Dihydroneopterin monophosphate + H+ + Diphosphate | default | 3.6.1.67 | I6J27_07035 or I6J27_09415 or I6J27_10940 or I6J27_02805 or I6J27_03005 | -
Dihydroneopterin monophosphate dephosphorylase | Dihydroneopterin monophosphate + H2O -> Dihydroneopterin + Phosphate | default | 3.6.1.- | I6J27_09415 or I6J27_03005 or I6J27_04170 | -
Dihydroneopterin aldolase reversible | Dihydroneopterin <-> 6-hydroxymethyl dihydropterin + Glycolaldehyde | default | 4.1.2.25 | I6J27_04945 | -
6-hydroxymethyl-dihydropterin pyrophosphokinase | 6-hydroxymethyl dihydropterin + ATP -> 6-hydroxymethyl-dihydropterin pyrophosphate + AMP + H+ | default | 2.7.6.3 | I6J27_04950 | -
Dihydropteroate synthase | 4-Aminobenzoate + 6-hydroxymethyl-dihydropterin pyrophosphate -> Dihydropteroate + Diphosphate | default | 2.5.1.15 | I6J27_11070 or I6J27_04940 | -
Glycolaldehyde dehydrogenase | Glycolaldehyde + H2O + Nicotinamide adenine dinucleotide -> Glycolate + 2 H+ + Nicotinamide adenine dinucleotide - reduced | default | 1.2.1.21 | I6J27_04585 | -
Glycolate oxidase | Glycolate + O2 -> Glyoxylate + Hydrogen peroxide | default | 1.1.3.15 | I6J27_10950 | -
Glyoxalate carboligase | 2 Glyoxylate + H+ -> 2 Hydroxy 3 oxopropanoate + CO2 | default | 4.1.1.47 | - | -
2 hydroxy 3 oxopropionate reductase  NAD | (R)-Glycerate + Nicotinamide adenine dinucleotide <-> 2 Hydroxy 3 oxopropanoate + H+ + Nicotinamide adenine dinucleotide - reduced | default | 1.1.1.60 | - | -
Glycolate dehydrogenase (NAD) | Glyoxylate + H+ + Nicotinamide adenine dinucleotide - reduced -> Glycolate + Nicotinamide adenine dinucleotide | default | 1.1.1.26, 1.1.1.29, 1.1.1.79 | I6J27_00875 or I6J27_06305 | -
Glycolate dehydrogenase (NADP) | Glyoxylate + H+ + Nicotinamide adenine dinucleotide phosphate - reduced -> Glycolate + Nicotinamide adenine dinucleotide phosphate | default | 1.1.1.79 | I6J27_06305 | -
Deoxyribokinase | ATP + Deoxyribose -> 2-Deoxy-D-ribose 5-phosphate + ADP + H+ | default | 2.7.1.15 | - | -
Deoxyribose-phosphate aldolase | 2-Deoxy-D-ribose 5-phosphate -> Acetaldehyde + Glyceraldehyde 3-phosphate | default | 4.1.2.4 | I6J27_06860 | -
Alcohol dehydrogenase  reverse rxn  acetaldehyde   ethanol | Acetaldehyde + H+ + Nicotinamide adenine dinucleotide - reduced <-> Ethanol + Nicotinamide adenine dinucleotide | default | 1.1.1.1, 1.1.1.71 | I6J27_08445 or I6J27_10435 or I6J27_11560 | -
Alcohol dehydrogenase (ethanol) | Ethanol + Nicotinamide adenine dinucleotide <-> Acetaldehyde + H+ + Nicotinamide adenine dinucleotide - reduced | default | 1.1.1.1, 1.1.1.71 | I6J27_11560 | -
Alcohol dehydrogenase (ethanol, NADP) | Ethanol + Nicotinamide adenine dinucleotide phosphate <-> Acetaldehyde + H+ + Nicotinamide adenine dinucleotide phosphate - reduced | default | 1.1.1.1, 1.1.1.184, 1.1.1.2, 1.1.1.21, 1.1.1.71 | I6J27_10435 | -
Aldehyde dehydrogenase (acetaldehyde, NAD) | Acetaldehyde + H2O + Nicotinamide adenine dinucleotide -> Acetate + 2 H+ + Nicotinamide adenine dinucleotide - reduced | default | 1.2.1.3, 1.2.1.5 | I6J27_12855 or I6J27_03500 or I6J27_04585 | -
Aldehyde dehydrogenase (acetaldehyde, NADP) | Acetaldehyde + H2O + Nicotinamide adenine dinucleotide phosphate -> Acetate + 2 H+ + Nicotinamide adenine dinucleotide phosphate - reduced | default | 1.2.1.-, 1.2.1.4, 1.2.1.5 | I6J27_03500 or I6J27_04585 | -
Phosphopentomutase 2 (deoxyribose) | 2-Deoxy-D-ribose 1-phosphate <-> 2-Deoxy-D-ribose 5-phosphate | default | 5.4.2.7 | - | -
3-hydroxyacyl-CoA dehydratase (3-hydroxyisobutyryl-CoA) (mitochondria) | 2-Methylprop-2-enoyl-CoA + H2O -> (S)-3-Hydroxyisobutyryl-CoA | default | 4.2.1.17 | I6J27_03695 or I6J27_04865 | -
2 Methylprop 2 enoyl CoA  2 Methylbut 2 enoyl CoA | Trans-2-Methylbut-2-enoyl-CoA + H2O -> (S)-3-Hydroxy-2-methylbutyryl-CoA | default | 4.2.1.17 | I6J27_03695 or I6J27_03705 or I6J27_04865 | -
3 hydroxyacyl CoA dehydrogenase  2 Methylacetoacetyl CoA | (S)-3-Hydroxy-2-methylbutyryl-CoA + Nicotinamide adenine dinucleotide <-> 2-Methyl-3-acetoacetyl-CoA + H+ + Nicotinamide adenine dinucleotide - reduced | default | 1.1.1.178, 1.1.1.35 | I6J27_13080 or I6J27_06180 | -
2-Methylacetyl-CoA thiolase | 2-Methyl-3-acetoacetyl-CoA + Coenzyme A -> Acetyl-CoA + Propanoyl-CoA | default | 2.3.1.16, 2.3.1.9 | I6J27_05225 | -
Ferrochelatase | Fe2+ + Protoporphyrin -> 2 H+ + Protoheme C34H30FeN4O4 | default | 4.99.1.1 | I6J27_09675 | -
Heme O synthase | Farnesyl diphosphate + H2O + Protoheme C34H30FeN4O4 -> Heme O C49H56FeN4O5 + Diphosphate | default | 2.5.1.- | I6J27_09805 | -
Formyl coa hydrolase | Formyl-CoA(4-) + H2O -> Coenzyme A + Formate + H+ | default | 3.1.2.10 | I6J27_08755 | -
5 formethyltetrahydrofolate cyclo ligase | 5-Formyltetrahydrofolate + ATP -> ADP + 5,10-Methenyltetrahydrofolate + Phosphate | default | 6.3.3.2 | I6J27_11835 | -
Galactokinase | ATP + D-Galactose <-> ADP + Alpha-D-Galactose 1-phosphate + H+ | default | 2.7.1.6 | I6J27_13125 | -
Galactose 1 phosphate uridylyltransferase | Alpha-D-Galactose 1-phosphate + H+ + UTP <-> Diphosphate + UDPgalactose | default | 2.7.7.10, 2.7.7.64 | I6J27_07975 or I6J27_13130 | -
UDPglucose 4-epimerase | UDPglucose <-> UDPgalactose | default | 5.1.3.2 | I6J27_08360 | -
UDPglucose--hexose-1-phosphate uridylyltransferase | Alpha-D-Galactose 1-phosphate + UDPglucose <-> D-Glucose 1-phosphate + UDPgalactose | default | 2.7.7.12 | I6J27_13130 | -
UTP-glucose-1-phosphate uridylyltransferase (irreversible) | D-Glucose 1-phosphate + H+ + UTP -> Diphosphate + UDPglucose | default | 2.7.7.64, 2.7.7.9 | I6J27_11830 | -
Glucose-1-phosphate adenylyltransferase | ATP + D-Glucose 1-phosphate + H+ -> ADPglucose + Diphosphate | default | 2.7.7.27 | I6J27_11035 | -

Subsystem: Metabolic pathways